RHEA:15013: strictosidine synthase

Enzyme classification: EC 3.5.99.13, strictosidine synthase
Equation: 3alpha(S)-strictosidine + H2O = secologanin + tryptamine
Left side:
- 3alpha(S)-strictosidine [3α(S)-strictosidinium(1+)]: CHEBI:58193; formula C27H35N2O9, charge 1; SMILES C=C[C@H]1[C@H](O[C@@H]2O[C@H](CO)[C@@H](O)[C@H](O)[C@H]2O)OC=C(C(=O)OC)[C@H]1C[C@@H]1[NH2+]CCc2c1[nH]c1ccccc21
- H2O [water]: CHEBI:15377; formula H2O, charge 0; SMILES O
Right side:
- secologanin [(−)-secologanin]: CHEBI:18002; formula C17H24O10, charge 0; SMILES C=C[C@H]1[C@H](O[C@@H]2O[C@H](CO)[C@@H](O)[C@H](O)[C@H]2O)OC=C(C(=O)OC)[C@H]1CC=O
- tryptamine [tryptaminium]: CHEBI:57887; formula C10H13N2, charge 1; SMILES [NH3+]CCc1c[nH]c2ccccc12
Reaction SMILES (left to right): [H][C@@]1(C[C@@H]2C(C(=O)OC)=CO[C@@H](O[C@@H]3O[C@H](CO)[C@@H](O)[C@H](O)[C@H]3O)[C@@H]2C=C)[NH2+]CCC2=C1NC1=C2C=CC=C1.[H]O[H]>>C=C[C@H]1[C@H](O[C@@H]2O[C@H](CO)[C@@H](O)[C@H](O)[C@H]2O)OC=C(C(=O)OC)[C@H]1CC=O.[NH3+]CCC1=CNC2=C1/C=C\C=C/2
Status: approved, chemically balanced.
Gene Ontology function: GO:0016844 strictosidine synthase activity
Cross-references: MetaCyc STRICTOSIDINE-SYNTHASE-RXN; KEGG R03738

Enzymes curated in Swiss-Prot (5 proteins, 4 organisms):
- Rauvolfia serpentina (Serpentine wood) (Ophioxylon serpentinum): STR1, Strictosidine synthase 1 (P68175; physiological direction right-to-left; experimental; PMID:16531499, PMID:17884630, PMID:18081287)
- Arabidopsis thaliana (Mouse-ear cress): SSL11, Protein STRICTOSIDINE SYNTHASE-LIKE 11 (P92976); SSL12, Protein STRICTOSIDINE SYNTHASE-LIKE 12 (P94111)
- Catharanthus roseus (Madagascar periwinkle) (Vinca rosea): STR1, Strictosidine synthase (P18417)
- Rauvolfia mannii: STR1, Strictosidine synthase (P68174)

Literature: PMID:18280746, PMID:16133216, PMID:16481164, PMID:16531499, PMID:17884630, PMID:7763429, PMID:7887913
